TRIM14 (tripartite motif containing 14)
Homo sapiens, CollecTRI

Content: signed transcription factor to target gene interactions collected from curated and text-mined resources

Activated targets (1):
- JUN (Jun proto-oncogene, AP-1 transcription factor subunit): GOA; PMID 23077300
